Pathway figure: Dual roles of autophagy and the GPCRs-mediating autophagy signaling pathway after cerebral ischemic stroke
Paper: The dual roles of autophagy and the GPCRs-mediating autophagy signaling pathway after cerebral ischemic stroke. Weichen Hou, et al. Mol Brain. 2022;15:14. PMC8812204, F2
Text mining of the figure suggests these Homo sapiens genes: ULK1, ATG13, RAP2B, MTOR, ATG12, ATG16L1, ATG5, ATG14, TFEB, SQSTM1, NBR1, LAMP1, LAMP2
Text mining of the figure suggests these Mus musculus genes: Ulk1, Atg13, Rap2b, Mtor, Atg12, Atg16l1, Atg5, Atg14, Tfeb, Sqstm1, Nbr1, Lamp1, Lamp2

Caption: Core mechanisms of GPCRs-mediated autophagy signaling pathway. The blue oval frames represent different GPCRs subfamilies, and the core machinery of autophagy is in the yellow dashed frame. The blue arrows represent promotion, and the red arrows represent inhibition. It can be seen from the diagram that different GPCRs subfamilies regulate autophagy through multiple pathways, forming a complex regulatory network
